Pathway figure: Proposed effect of NgR reduction on APP traffic to lysosome through Rho/ROCK2 pathway
Paper: Reduction of NgR in perforant path decreases amyloid-β peptide production and ameliorates synaptic and cognitive deficits in APP/PS1 mice. Rong Jiang, et al. Alzheimers Res Ther. 2020;12:47. PMC7181577, F7
Candidate Homo sapiens genes, from OCR of the figure and alias matching: MAG, LINGO1, MICE, RHOA

Caption: The proposed effect of NgR reduction on APP traffic to lysosome through Rho/ROCK2 pathway. Full-length APP is synthesized in the endoplasmic reticulum (ER) and transported to the cell surface or endosomes/lysosomes. Once APP is transported to the cell surface, it undergoes amyloidogenic or non-amyloidogenic processing by β-secretase or α-secretase cleavage. While partial APP is internalized and delivered to endosome, a fraction of endocytosed APP molecules is recycled back to the cell surface, and other fractions are either processed in the endosome to release Aβ or delivered to lysosome for degradation. NgR reduction suppresses the downstream Rho/ROCK2 signaling pathway which enhances APP traffic to lysosomes, thus may reduce APP distribution to other cellular compartments and decrease Aβ production
